# epidermal growth factor receptor substrate 15
KEGG ortholog K12472
Symbol: EPS15

[Pathways]
* Endocytosis (map04144)

[Functional classification]
* KEGG Orthology (KO) > Brite Hierarchies > Protein families: genetic information processing > Membrane trafficking
* Membrane trafficking > Endocytosis > Clathrin-mediated endocytosis > Other core components

[Genes in model organisms]
* Homo sapiens (human): EPS15, EPS15L1
* Mus musculus (house mouse): Eps15, Eps15l1
* Drosophila melanogaster (fruit fly): Eps-15
* Caenorhabditis elegans (nematode): ehs-1
* Saccharomyces cerevisiae (budding yeast): EDE1
* Arabidopsis thaliana (thale cress): AT1G21630
* Rattus norvegicus (rat): Eps15, Eps15l1
* Danio rerio (zebrafish): eps15l1b, eps15l1a, eps15
* Schizosaccharomyces pombe (fission yeast): ede1

[References]
* Roxrud I et al. An endosomally localized isoform of Eps15 interacts with Hrs to mediate degradation of epidermal growth factor receptor. J Cell Biol 180:1205-18 (2008) doi:10.1083/jcb.200708115
